MetaCyc pathway: peptidoglycan biosynthesis II (staphylococci)

21 reactions in ModelSEED biochemistry, ordered through shared intermediates.

1. rxn00461 | Phosphoenolpyruvate:UDP-N-acetyl-D-glucosamine 1-carboxyvinyl-transferase | UDP-N-acetylglucosamine + Phosphoenolpyruvate <=> Phosphate + UDP-N-acetylglucosamine enolpyruvate | EC 2.5.1.7
2. rxn02285 | UDP-N-acetylmuramate:NADP+ oxidoreductase | NADPH + H+ + UDP-N-acetylglucosamine enolpyruvate => NADP + UDP-MurNAc | EC 1.1.1.158, 1.3.1.98; dG'0 -15.4 +/- 0.4 kcal/mol (eQuilibrator)
3. rxn02286 | UDP-N-acetylmuramate:L-alanine ligase (ADP-forming) | ATP + L-Alanine + UDP-MurNAc <=> ADP + Phosphate + H+ + UDP-N-acetylmuramoyl-L-alanine | EC 6.3.2.8; dG'0 -4.2 +/- 0.6 kcal/mol (eQuilibrator)
4. rxn02008 | UDP-N-acetylmuramoyl-L-alanine:D-glutamate ligase(ADP-forming) | ATP + D-Glutamate + UDP-N-acetylmuramoyl-L-alanine <=> ADP + Phosphate + H+ + UDP-N-acetylmuramoyl-L-alanyl-D-glutamate | EC 6.3.2.9
5. rxn02009 | UDP-N-acetylmuramoyl-L-alanyl-D-glutamate:L-lysine gamma-ligase (ADP-forming) | ATP + L-Lysine + UDP-N-acetylmuramoyl-L-alanyl-D-glutamate <=> ADP + Phosphate + H+ + UDP-N-acetylmuramoyl-L-alanyl-D-glutamyl-L-lysine | EC 6.3.2.7; dG'0 -4.3 +/- 0.6 kcal/mol (eQuilibrator)
6. rxn03140 | UDP-N-acetylmuramoyl-L-alanyl-D-glutamyl-L-lysine:alanyl-D-alanine ligase (ADP-forming) | ATP + Ala-Ala + UDP-N-acetylmuramoyl-L-alanyl-D-glutamyl-L-lysine <=> ADP + Phosphate + H+ + UDP-N-acetylmuramoyl-L-alanyl-D-glutamyl-L-lysyl-D-alanyl-D-alanine | EC 6.3.2.10
7. rxn21614 | femX (gene name) | GlcNAc-(1->4)-MurNAc(oyl-L-Ala-gamma-D-iGln-L-Lys-D-Ala-D-Ala)-diphosphoundecaprenol + Charged-GLY-tRNAs <=> GlcNAc-(1->4)-MurNAc(oyl-L-Ala-gamma-D-iGln-L-Lys-(Gly)-D-Ala-D-Ala)-diphosphoundecaprenol + GLY-tRNAs | EC 2.3.2.16
8. rxn21615 | femA (gene name) | GlcNAc-(1->4)-MurNAc(oyl-L-Ala-gamma-D-iGln-L-Lys-(Gly)-D-Ala-D-Ala)-diphosphoundecaprenol + 2 Charged-GLY-tRNAs <=> GlcNAc-(1->4)-MurNAc(oyl-L-Ala-gamma-D-iGln-L-Lys-(Gly)3-D-Ala-D-Ala)-diphosphoundecaprenol + 2 GLY-tRNAs | EC 2.3.2.17
9. rxn21616 | femB (gene name) | GlcNAc-(1->4)-MurNAc(oyl-L-Ala-gamma-D-iGln-L-Lys-(Gly)3-D-Ala-D-Ala)-diphosphoundecaprenol + 2 Charged-GLY-tRNAs <=> GlcNAc-(1->4)-MurNAc(oyl-L-Ala-gamma-D-Glu-L-Lys-(Gly)5-D-Ala-D-Ala)-diphosphoundecaprenol + 2 GLY-tRNAs | EC 2.3.2.18
10. rxn21612 | RXN-11291.c | 2 GlcNAc-(1->4)-MurNAc(oyl-L-Ala-gamma-D-Glu-L-Lys-(Gly)5-D-Ala-D-Ala)-diphosphoundecaprenol <=> H+ + Bactoprenyl diphosphate + [N-acetylglucosamine-N-acetylmuramoyl-L-alanyl-D-glutamyl-L-lysyl-(Gly5)-D-alanyl-D-alanine]2 diphospho-undecaprenyl | EC 2.4.1.129
11. rxn17510 | Peptidoglycan glycosyltransferase | Bactoprenyl diphosphate => GlcNAc-(1->4)-MurNAc(oyl-L-Ala-gamma-D-Glu-L-Lys-D-Ala-D-Ala)-diphosphoundecaprenol | EC 2.4.1.129
12. rxn25276 | UDP-N-acetyl-D-glucosamine:N-acetyl-alpha-D-muramyl(oyl-L-Ala-gamma-D-Glu-L-Lys-D-Ala-D-Ala)-diphosphoundecaprenol beta-1,4-N-acetylglucosaminlytransferase | UDP-N-acetylglucosamine + N-acetylmuramoyl-L-alanyl-gamma-D-glutamyl-L-lysyl- D-alanyl-D-alanine-diphosphoundecaprenol <=> UDP + H+ + GlcNAc-(1->4)-MurNAc(oyl-L-Ala-gamma-D-Glu-L-Lys-D-Ala-D-Ala)-diphosphoundecaprenol | EC 2.4.1.227
13. rxn21650 | RXN-11339.c | H2O + GlcNAc-(1->4)-MurNAc(oyl-L-Ala-gamma-D-iGln-L-Lys-D-Ala-D-Ala)-diphosphoundecaprenol => NH3 + GlcNAc-(1->4)-MurNAc(oyl-L-Ala-gamma-D-Glu-L-Lys-D-Ala-D-Ala)-diphosphoundecaprenol | dG'0 -5.4 +/- 0.6 kcal/mol (eQuilibrator)
14. rxn42156 | unnamed reaction | (nothing) => L-Glutamate | EC 5.1.1.3; dG'0 -164.1 +/- 0.8 kcal/mol (Group contribution)
15. rxn00193 | glutamate racemase | L-Glutamate <=> D-Glutamate | EC 5.1.1.3; dG'0 -0.0 +/- 0.0 kcal/mol (openTECR)
16. rxn00851 | D-alanine:D-alanine ligase (ADP-forming) | ATP + 2 D-Alanine <=> ADP + Phosphate + H+ + Ala-Ala | EC 6.3.2.4
17. rxn03141 | UDP-N-acetylmuramoyl-L-alanyl-D-glutamyl-L-lysine:alanyl-D-alanine | ATP + Ala-Ala + UDP-N-acetylmuramoyl-L-alanyl-gamma-D-glutamyl-L-lysine <=> ADP + Phosphate + H+ + UDPMurAc(oyl-L-Ala-D-gamma-Glu-L-Lys-D-Ala-D-Ala) | EC 6.3.2.10; dG'0 -5.0 +/- 0.5 kcal/mol (eQuilibrator)
18. rxn25274 | phospho-N-acetylmuramoyl-pentapeptide-transferase | UDPMurAc(oyl-L-Ala-D-gamma-Glu-L-Lys-D-Ala-D-Ala) + di-trans,poly-cis-Undecaprenyl phosphate <=> UMP + N-acetylmuramoyl-L-alanyl-gamma-D-glutamyl-L-lysyl- D-alanyl-D-alanine-diphosphoundecaprenol | EC 2.7.8.13
19. rxn02010 | UDP-N-acetylmuramoyl-L-alanyl-D-glutamate:L-lysine ligase | ATP + L-Lysine + UDP-N-acetylmuramoyl-L-alanyl-D-glutamate <=> ADP + Phosphate + H+ + UDP-N-acetylmuramoyl-L-alanyl-gamma-D-glutamyl-L-lysine | EC 6.3.2.7; dG'0 -4.3 +/- 0.6 kcal/mol (eQuilibrator)
20. rxn21365 | RXN-11065.c | 3 H2O + 2 [N-acetylglucosamine-N-acetylmuramoyl-L-alanyl-D-glutamyl-L-lysyl-(Gly5)-D-alanyl-D-alanine]2 diphospho-undecaprenyl <=> 4 D-Alanine + Bactoprenyl diphosphate + N-acetylglucosamine--N-acetylmuramoyl-(tetrapeptide) diphospho-undecaprenol dimer with D,D cross-link (S. aureus) | EC 3.4.16.4
21. rxn44448 | unnamed reaction | 2 [N-acetylglucosamine-N-acetylmuramoyl-L-alanyl-D-glutamyl-L-lysyl-(Gly5)-D-alanyl-D-alanine]2 diphospho-undecaprenyl <=> D-Alanine + N-acetylglucosamine--N-acetylmuramoyl-(tetrapeptide) diphospho-undecaprenol dimer with D,D cross-link (S. aureus)

Classes: Peptidoglycan Biosynthesis; Cell Wall Biosynthesis; Cell Structure Biosynthesis

Contains: peptidoglycan cross-bridge biosynthesis I (S. aureus); UDP-N-acetylmuramoyl-pentapeptide biosynthesis II (lysine-containing)